MIR3671 (Homo sapiens): relations recorded in Comparative Toxicogenomics Database

MIR3671 is affected by methylisothiazolinone [PMID 31629900].